# TNNT3
Organism: Homo sapiens
Identifier: P45378
Protein name: Troponin T, fast skeletal muscle

Regulation collected from pathway and interaction resources:
1. HIF1A (Hypoxia-inducible factor 1-alpha) regulates transcription of TNNT3 [HTRIdb; PMID 19828020]
2. Binding partners, no direction known: HAP1 [HPRD, SPIKE; PMID 16169070, 16713569]; SNUPN [HPRD, SPIKE; PMID 16169070]

Intercellular roles and location: extracellular, intracellular
NetPath pathways: B cell receptor (BCR)